Reaction: H2O + N-Succinyl-L-threonine <-> L-Threonine + Succinate (SABIO-RK)

Geobacillus kaustophilus: In linear amides (EC 3.5.1), GK0924 (Q5L1H1). Source: Evolution of enzymatic activities in the enolase superfamily: N-succinylamino acid racemase and a new pathway for the irreversible conversion of D- to L-amino acids (PMID 16584181).
  H2O + N-Succinyl-L-threonine => L-Threonine + Succinate; recombinant; pH 7.4, 25 °C; Km(N-Succinyl-L-threonine) 0.083 ± 0.013 M, kcat/Km(N-Succinyl-L-threonine) 8600 ± 1300 M^-1 s^-1, kcat 0.71 ± 0.03 s^-1